Budesonide
Rattus norvegicus, Comparative Toxicogenomics Database, MeSH D019819

Budesonide results in decreased expression of mRNA:
- Gcg, Jun (PMID 12524409)
- Cyp3a2 (PMID 20888898)

Budesonide results in increased expression of mRNA:
- Cyp3a9, Nr1i2 (PMID 19562681)

Budesonide binds to protein:
- Nr3c1 (PMID 16507850)

Interactions in context:
- Budesonide inhibits the reaction [lipopolysaccharide, Escherichia coli O111 B4 results in increased expression of CCL2 mRNA] (PMID 15734790)
- Budesonide inhibits the reaction [lipopolysaccharide, Escherichia coli O111 B4 results in increased expression of CCL2 protein] (PMID 15734790)
- Budesonide inhibits the reaction [lipopolysaccharide, Escherichia coli O111 B4 results in increased expression of CXCL1 mRNA] (PMID 15734790)
- Budesonide inhibits the reaction [lipopolysaccharide, Escherichia coli O111 B4 results in increased expression of CXCL1 protein] (PMID 15734790)
- Budesonide inhibits the reaction [lipopolysaccharide, Escherichia coli O111 B4 results in increased expression of CXCL2 mRNA] (PMID 15734790)
- Budesonide inhibits the reaction [lipopolysaccharide, Escherichia coli O111 B4 results in increased expression of CXCL2 protein] (PMID 15734790)
- Budesonide inhibits the reaction [lipopolysaccharide, Escherichia coli O111 B4 results in increased expression of CXCL3 mRNA] (PMID 15734790)
- Budesonide inhibits the reaction [lipopolysaccharide, Escherichia coli O111 B4 results in increased expression of CXCL3 protein] (PMID 15734790)
- Budesonide inhibits the reaction [sephadex results in increased expression of EPX protein] (PMID 10850854)
- [Fatty Acids co-treated with Budesonide] results in increased expression of GCG mRNA (PMID 14705828)
- Budesonide inhibits the reaction [Tobacco Smoke Pollution results in decreased secretion of IFNG protein] (PMID 15569474)
- Budesonide inhibits the reaction [lipopolysaccharide, Escherichia coli O111 B4 results in increased expression of IL1B mRNA] (PMID 15734790)
- Budesonide inhibits the reaction [lipopolysaccharide, Escherichia coli O111 B4 results in increased expression of IL1B protein] (PMID 15734790)
- Budesonide inhibits the reaction [Tobacco Smoke Pollution results in increased secretion of IL4 protein] (PMID 15569474)
- Budesonide inhibits the reaction [lipopolysaccharide, Escherichia coli O111 B4 results in increased expression of IL6 mRNA] (PMID 15734790)
- Budesonide inhibits the reaction [lipopolysaccharide, Escherichia coli O111 B4 results in increased expression of IL6 protein] (PMID 15734790)
- Budesonide inhibits the reaction [Colforsin promotes the reaction [Glucose results in increased secretion of INS1 protein]] (PMID 25851902)
- Budesonide inhibits the reaction [Glucose results in increased secretion of INS1 protein] (PMID 25851902)
- Budesonide inhibits the reaction [Tobacco Smoke Pollution results in increased secretion of MMP12 protein] (PMID 15569474)
- Budesonide inhibits the reaction [Cadmium Chloride results in increased activity of MMP9 protein] (PMID 25313925)
- Budesonide inhibits the reaction [lipopolysaccharide, Escherichia coli O111 B4 results in increased expression of MMP9 mRNA] (PMID 15734790)
- Budesonide promotes the reaction [Formoterol Fumarate inhibits the reaction [Cadmium Chloride results in increased activity of MMP9 protein]] (PMID 25313925)
- Formoterol Fumarate promotes the reaction [Budesonide inhibits the reaction [Cadmium Chloride results in increased activity of MMP9 protein]] (PMID 25313925)
- Budesonide inhibits the reaction [lipopolysaccharide, Escherichia coli O111 B4 results in increased expression of MPO protein] (PMID 15734790)
- Budesonide inhibits the reaction [lipopolysaccharide, Escherichia coli O111 B4 results in increased expression of NOS2 mRNA] (PMID 15734790)
- [Budesonide binds to NR3C1 protein] which results in increased expression of SLC51A mRNA (PMID 19562681)
- [Budesonide binds to NR3C1 protein] which results in increased expression of SLC51B mRNA (PMID 19562681)
- Budesonide promotes the reaction [lipopolysaccharide, Escherichia coli O111 B4 results in increased expression of PTGES2 protein] (PMID 15734790)
- Budesonide promotes the reaction [lipopolysaccharide, Escherichia coli O111 B4 results in increased expression of PTGS1 mRNA] (PMID 15734790)
- Budesonide inhibits the reaction [lipopolysaccharide, Escherichia coli O111 B4 results in increased expression of PTGS2 mRNA] (PMID 15734790)
- Budesonide inhibits the reaction [lipopolysaccharide, Escherichia coli O111 B4 results in increased activity of RELA protein] (PMID 15734790)
- Budesonide inhibits the reaction [lipopolysaccharide, Escherichia coli O111 B4 results in increased expression of SELE mRNA] (PMID 15734790)
- Budesonide inhibits the reaction [lipopolysaccharide, Escherichia coli O111 B4 results in increased expression of SELL mRNA] (PMID 15734790)
- Budesonide inhibits the reaction [lipopolysaccharide, Escherichia coli O111 B4 results in increased expression of SELP mRNA] (PMID 15734790)
- Budesonide inhibits the reaction [lipopolysaccharide, Escherichia coli O111 B4 results in increased expression of TIMP1 mRNA] (PMID 15734790)
- Budesonide inhibits the reaction [lipopolysaccharide, Escherichia coli O111 B4 results in increased expression of TNF mRNA] (PMID 15734790)
- Budesonide inhibits the reaction [lipopolysaccharide, Escherichia coli O111 B4 results in increased expression of TNF protein] (PMID 15734790)
- Budesonide inhibits the reaction [lipopolysaccharide, Escherichia coli O111 B4 results in increased expression of VCAM1 mRNA] (PMID 15734790)

Effects on cell and tissue processes:
- Budesonide inhibits the reaction [Colforsin results in increased positive regulation of insulin secretion involved in cellular response to glucose stimulus], in Insulin-Secreting Cells, Cell Line, Tumor (PMID 25851902)
- Budesonide results in decreased positive regulation of insulin secretion involved in cellular response to glucose stimulus, in Insulin-Secreting Cells, Cell Line, Tumor (PMID 25851902)
- Budesonide results in decreased positive regulation of insulin secretion involved in cellular response to glucose stimulus, in Islets of Langerhans (PMID 25851902)
- Budesonide results in increased vasodilation, in Lung (PMID 19800019)
- Prazosin inhibits the reaction [Budesonide results in increased vasodilation], in Lung (PMID 19800019)
